ATP-dependent RNA helicase rhlB (rhlB, PA3478)

Organism: Pseudomonas aeruginosa PAO1
Location: Cytoplasmic
General function: Replication, recombination and repair
Specific function: Can carry out ATP-dependent unwinding of double stranded RNA. Has a role in RNA decay. Involved in the RNA degradosome, a multi-enzyme complex important in RNA processing and messenger RNA degradation

Metabolites:
Adenosine triphosphate; ADP; Inorganic phosphate; Water

Gene Ontology:
Function: adenyl nucleotide binding; adenyl ribonucleotide binding; ATP binding; ATP-dependent helicase activity; ATPase activity; ATPase activity, coupled; binding; catalytic activity; helicase activity; hydrolase activity; hydrolase activity, acting on acid anhydrides; hydrolase activity, acting on acid anhydrides, in phosphorus-containing anhydrides; nucleic acid binding; nucleoside binding; nucleoside-triphosphatase activity; purine nucleoside binding; pyrophosphatase activity